Mitochondrial progressive myopathy with congenital cataract and developmental delay
KEGG disease H02684
Category: Nervous system disease

Mitochondrial progressive myopathy with congenital cataract and developmental delay (MPMCD) is a rare mitochondrial encephalomyopathy caused by mutations in the GFER gene. Their phenotype included congenital cataracts, hypotonia, developmental delay, and sensorineural hearing loss. It has been suggested that mutations in GFER affect the protein content of the mitochondrial intermembrane space, including some proteins involved in COX biogenesis, and lead to a progressive mitochondrial myopathy.

[Genes]
GFER (growth factor, augmenter of liver regeneration)

[Classification]
Human diseases in ICD-11 classification > 08 Diseases of the nervous system > Diseases of neuromuscular junction or muscle > Primary disorders of muscles > 8C73  Mitochondrial myopathies

[Cross-references]
ICD-11: 8C73.Y
MeSH: C567769
OMIM: 613076

[References]
Calderwood L et al. Adrenal Insufficiency in Mitochondrial Disease: A Rare Case of GFER-Related Mitochondrial Encephalomyopathy and Review of the Literature. J Child Neurol 31:190-4 (2016) doi:10.1177/0883073815587327
Di Fonzo A et al. The mitochondrial disulfide relay system protein GFER is mutated in autosomal-recessive myopathy with cataract and combined respiratory-chain  deficiency. Am J Hum Genet 84:594-604 (2009) doi:10.1016/j.ajhg.2009.04.004
